Cfap61 (MGI:MGI:1926024)
Organism: Mus musculus
Type: Gene Ontology causal activity model

Annotated activities:
- Cfap61 acts causally upstream of or within sperm flagellum assembly (occurs in cellular_component; occurs in spermatid) [PMID 36659204]
- Cfap61 acts causally upstream of or within flagellated sperm motility (occurs in flagellated sperm cell) [PMID 36659204]
- Cfap61 acts causally upstream of or within spermatid nucleus elongation (occurs in cellular_component; occurs in spermatid) [PMID 36659204]
- Cfap61 has no recorded molecular function [GO_REF:0000015]
Other statements:
- Cfap61 (located in axoneme (part of sperm flagellum; part of flagellated sperm cell)) [PMID 36659204]